(3R)-3-hydroxybutanoyl-CoA + H2O = (R)-3-hydroxybutanoate + CoA + H(+)
Rhea reaction RHEA:65204

Left side:
- (3R)-3-hydroxybutanoyl-CoA [(R)-3-hydroxybutanoyl-CoA(4−)]: CHEBI:57315; formula C25H38N7O18P3S, charge -4; SMILES C[C@@H](O)CC(=O)SCCNC(=O)CCNC(=O)[C@H](O)C(C)(C)COP(=O)([O-])OP(=O)([O-])OC[C@H]1O[C@@H](n2cnc3c(N)ncnc32)[C@H](O)[C@@H]1OP(=O)([O-])[O-]
- H2O [water]: CHEBI:15377; formula H2O, charge 0; SMILES O
Right side:
- (R)-3-hydroxybutanoate [(R)-3-hydroxybutyrate]: CHEBI:10983; formula C4H7O3, charge -1; SMILES C[C@@H](O)CC(=O)[O-]
- CoA [coenzyme A(4−)]: CHEBI:57287; formula C21H32N7O16P3S, charge -4; SMILES CC(C)(COP(=O)([O-])OP(=O)([O-])OC[C@H]1O[C@@H](n2cnc3c(N)ncnc32)[C@H](O)[C@@H]1OP(=O)([O-])[O-])[C@@H](O)C(=O)NCCC(=O)NCCS
- H(+) [hydron]: CHEBI:15378; formula H, charge 1; SMILES [H+]
Reaction SMILES (left to right): C[C@@H](O)CC(=O)SCCNC(=O)CCNC(=O)[C@H](O)C(C)(C)COP(=O)([O-])OP(=O)([O-])OC[C@H]1O[C@@H](N2C=NC3=C2N=CN=C3N)[C@H](O)[C@@H]1OP(=O)([O-])[O-].[H]O[H]>>C[C@@H](O)CC(=O)[O-].CC(C)(COP(=O)([O-])OP(=O)([O-])OC[C@H]1O[C@@H](N2C=NC3=C2N=CN=C3N)[C@H](O)[C@@H]1OP(=O)([O-])[O-])[C@@H](O)C(=O)NCCC(=O)NCCS.[H+]
Status: approved, chemically balanced.
Gene Ontology function: GO:0141126 short-chain fatty acyl-CoA hydrolase activity
Cross-references: EcoCyc RXN-14255; MetaCyc RXN-14255
Specific form of: a short-chain fatty acyl-CoA + H2O = a short-chain fatty acid + CoA + H(+) (RHEA:68180)

Enzymes curated in Swiss-Prot (2 proteins, 2 organisms):
- Escherichia coli (strain K12): tesB, Acyl-CoA thioesterase 2 (P0AGG2; physiological direction left-to-right; experimental; PMID:17609944, PMID:19304817)
- Escherichia coli O157:H7: tesB, Acyl-CoA thioesterase 2 (P0AGG3; physiological direction left-to-right; by similarity)

Literature: PMID:17609944, PMID:19304817
